MNXR173541: R07946

Reaction: AH2 + (R)-6-hydroxynicotine = A + (S)-nicotine + H2O
Not balanced or not checked.
EC numbers: 1.5.99.4 (nicotine 6-hydroxylase)

The same reaction in each source database:
- ModelSEED rxn15708 (R07946): H2O + Nicotine + A = (R)-6-Hydroxynicotine + AH2
